A KEGG reference pathway (all organisms)

Interactions and regulation
- CUBN binds AMN.
- Cyanocobalamin/Methylcobalamin/Cobamide coenzyme binds the complex of CBLIF + CUBN.
- CBLIF binds Cyanocobalamin/Methylcobalamin/Cobamide coenzyme.
- CBLIF dissociates from Cyanocobalamin/Methylcobalamin/Cobamide coenzyme.
- Cyanocobalamin/Methylcobalamin/Cobamide coenzyme binds MMACHC.
- TCN2 binds Cyanocobalamin/Methylcobalamin/Cobamide coenzyme.
- Retinol binds RBP2.

Orthologs on the map
- phosphatidylcholine-retinol O-acyltransferase (LRAT, K00678) [EC 2.3.1.135]: human LRAT
- biotinidase (BTD, K01435) [EC 3.5.1.12]: human BTD
- ATP-binding cassette, subfamily C (CFTR/MRP), member 1 (ABCC1, K05665) [EC 7.6.2.3]: human ABCC1; budding yeast YCF1, YOR1, BPT1
- ATP-binding cassette, subfamily D (ALD), member 4 (ABCD4, PXMP1L, K05678) [EC 7.6.2.8]: human ABCD4
- apolipoprotein A-I (APOA1, K08757): human APOA1
- apolipoprotein A-IV (APOA4, K08760): human APOA4
- diacylglycerol O-acyltransferase 2-like protein 4 (DGAT2L4, MFAT, K11156) [EC 2.3.1.75, 2.3.1.76]: human AWAT2
- scavenger receptor class B, member 1 (SCARB1, K13885): human SCARB1
- pancreatic triacylglycerol lipase (PNLIP, PL, K14073) [EC 3.1.1.3]: human PNLIP
- solute carrier family 5 (sodium-dependent multivitamin transporter), member 6 (SLC5A6, SMVT, K14386): human SLC5A6
- apolipoprotein B (APOB, K14462): human APOB
- glutamate carboxypeptidase II (folate hydrolase 1) (FOLH1, GCPII, K14592) [EC 3.4.17.21]: human FOLH1
- solute carrier family 19 (folate transporter), member 1 (SLC19A1, RFC1, K14609): human SLC19A1
- solute carrier family 19 (thiamine transporter), member 2/3 (SLC19A2_3, THTR, K14610): human SLC19A2, SLC19A3
- solute carrier family 23 (nucleobase transporter), member 1 (SLC23A1, SVCT1, K14611): human SLC23A1
- MFS transporter, PCFT/HCP family, solute carrier family 46 (folate transporter), member 1 (SLC46A1, K14613): human SLC46A1
- gastric intrinsic factor (CBLIF, GIF, K14615): human CBLIF
- cubilin (CUBN, K14616): human CUBN
- LMBR1 domain-containing protein 1 (LMBRD1, K14617): human LMBRD1
- cyanocobalamin reductase (cyanide-eliminating) / alkylcobalamin dealkylase (MMACHC, K14618) [EC 1.16.1.6, 2.5.1.151]: human MMACHC
- transcobalamin-2 (TCN2, K14619): human TCN2
- riboflavin transporter 2 (SLC52A3, RFT2, K14620): human SLC52A3
- phospholipase B1, membrane-associated (PLB1, PLB, K14621) [EC 3.1.1.4, 3.1.1.5]: human PLB1
- retinol binding protein 2 (RBP2, CRBP2, K14622): human RBP2
- protein amnionless (AMN, K18259): human AMN

Compounds
- NAD+ (C00003)
- CoA (C00010)
- FAD (C00016)
- Pyridoxal phosphate (C00018)
- FMN (C00061)
- Thiamin diphosphate (C00068)
- Ascorbate (C00072)
- H+ (C00080)
- Biotin (C00120)
- Nicotinamide (C00153)
- Fatty acid (C00162)
- Cholesterol (C00187)
- Cobamide coenzyme (C00194)
- Pyridoxal (C00250)
- Riboflavin (C00255)
- Retinal (C00376)
- Thiamine (C00378)
- Triacylglycerol (C00422)
- Retinol (C00473)
- Folate (C00504)
- Pyridoxamine (C00534)
- Pyridoxamine phosphate (C00647)
- 1-Acyl-sn-glycerol 3-phosphate (C00681)
- Menaquinone (C00828)
- Pantothenate (C00864)
- Sodium cation (C01330)
- Bile salt (C01558)
- 1-Acylglycerol (C01885)
- Phylloquinone (C02059)
- Retinyl ester (C02075)
- beta-Carotene (C02094)
- 2-Acylglycerol (C02112)
- alpha-Tocopherol (C02477)
- Cholesterol ester (C02530)
- Cyanocobalamin (C02823)
- Menadione (C05377)
- Vitamin D3 (C05443)
- Biocytin (C05552)
- Methylcobalamin (C06453)
- Hydroxocobalamin (C08230)
- dl-alpha-Tocopherol nicotinate (C12981)
- alpha-Tocopherol acetate (C13202)

This pathway is Vitamin digestion and absorption.
KEGG reference pathway map04977
Class: Organismal Systems > Digestive system

Vitamins are a diverse and chemically unrelated group of organic substances that share a common feature of being essential for normal health and well-being. They catalyze numerous biochemical reactions. Because humans and other mammals cannot synthesize these compounds (except for some synthesis of niacin), they must obtain them from exogenous sources via intestinal absorption. Vitamins are classified based on their solubility in water or fat. Most of the water-soluble vitamins are transported across the small intestinal membrane by carrier-mediated mechanisms, but vitamin B12, cobalamin, is transported by a receptor-mediated mechanism. Intestinal absorption of fat-soluble vitamins requires all of the processes needed for fat absorption. After digestion, these vitamins and the products of pancreatic hydrolysis of triglycerides (TG) are emulsified by bile salts to form mixed micelles which are taken up by intestinal enterocytes and incorporated into chylomicrons (CM). CM are then secreted into the lymphatic system, and finally moves into the plasma.

Network elements (human)
- Cobalamin (Vitamin B12) absorption (N01806)

Related pathways
- Lysosome biogenesis (map04142)
- Endocytosis (map04144)
- Fat digestion and absorption (map04975)
- Bile secretion (map04976)
- Cobalamin transport and metabolism (map04980)

Cross-references
- GO: 0051180

References
- Said HM and Mohammed ZM. Intestinal absorption of water-soluble vitamins: an update. Curr Opin Gastroenterol 22:140-6 (2006) doi:10.1097/01.mog.0000203870.22706.52
- Basu TK and Donaldson D. Intestinal absorption in health and disease: micronutrients. Best Pract Res Clin Gastroenterol 17:957-79 (2003) doi:10.1016/S1521-6918(03)00084-2
- Said HM. Recent advances in carrier-mediated intestinal absorption of water-soluble vitamins. Annu Rev Physiol 66:419-46 (2004) doi:10.1146/annurev.physiol.66.032102.144611
- Reidling JC et al. Developmental maturation of intestinal and renal thiamin uptake: studies in wild-type and transgenic mice carrying human THTR-1 and 2 promoters. J Cell Physiol 206:371-7 (2006) doi:10.1002/jcp.20492
- Fujimura M et al. Functional characteristics of the human ortholog of riboflavin transporter 2 and riboflavin-responsive expression of its rat ortholog in the small intestine indicate its involvement in riboflavin absorption. J Nutr 140:1722-7 (2010) doi:10.3945/jn.110.128330
- Said HM. Cell and molecular aspects of human intestinal biotin absorption. J Nutr 139:158-62 (2009) doi:10.3945/jn.108.092023
- Green R. Ins and outs of cellular cobalamin transport. Blood 115:1476-7 (2010) doi:10.1182/blood-2009-12-254037
- Kosa M et al. Vitamin B12 (Cobalamin): Its Fate from Ingestion to Metabolism with Particular Emphasis on Diagnostic Approaches of Acquired Neonatal/Infantile Deficiency  Detected by Newborn Screening. Metabolites 12:metabo12111104 (2022) doi:10.3390/metabo12111104
- Zhao R et al. Membrane transporters and folate homeostasis: intestinal absorption and transport into systemic compartments and tissues. Expert Rev Mol Med 11:e4 (2009) doi:10.1017/S1462399409000969
- Hediger MA. New view at C. Nat Med 8:445-6 (2002) doi:10.1038/nm0502-445
- Harrison EH and Hussain MM. Mechanisms involved in the intestinal digestion and absorption of dietary vitamin A. J Nutr 131:1405-8 (2001) doi:10.1093/jn/131.5.1405
- Blomhoff R and Blomhoff HK. Overview of retinoid metabolism and function. J Neurobiol 66:606-30 (2006) doi:10.1002/neu.20242
- Lemaire-Ewing S et al. Vitamin E transport, membrane incorporation and cell metabolism: Is alpha-tocopherol in lipid rafts an oar in the lifeboat? Mol Nutr Food Res 54:631-40 (2010) doi:10.1002/mnfr.200900445
- Shearer MJ and Newman P. Metabolism and cell biology of vitamin K. Thromb Haemost 100:530-47 (2008) doi:10.1160/TH08-03-0147
- PubMed ids linked to this entry: 11340090, 11984580, 14642860, 14977409, 16206251, 16462170, 16688755, 18841274, 19056639, 19173758, 20166147, 20185591, 20724488, 36422244
